A glycan

[Properties]
* Mass: 732.7
* Composition: (Gal)1 (GalNAc)1 (GlcNAc)1 (LFuc)1

[Classification]
* Blood groups and carbohydrate antigens [br08110.html] > ABO blood group
* Glycan epitopes [br08111.html]

This glycan is Blood group A type 1.
KEGG glycan G00358
Also called: (Gal)1 (GalNAc)1 (GlcNAc)1 (LFuc)1

[Cross-references]
* CCSD
* :
* 649
* 2567
* 2581
* 2582
* 4546
* 7424
* 8552
* 9265
* 9888
* 10269
* 11174
* 13939
* 14471
* 17846
* 19152
* 22775
* 26435
* 27681
* 30015
* 32802
* 34994
* 37485
* 38021
* 42861
* 49587
* 50120
* GlyTouCan:
* G58507AZ
* JCGGDB:
* JCGG-STR030507
